Curated chemical-gene interactions, Comparative Toxicogenomics Database
Organism: Homo sapiens

Interactions in context:
- the compound inhibits the reaction [Progesterone results in increased expression of SULT1E1 mRNA] (PMID 22414680)

Compound: 13beta-methyl 19-nor-steroid (MeSH C422565)
